ANKRD17 (ankyrin repeat domain 17)
Signalling relations curated in SPIKE. Organism: Homo sapiens.

- Interacts with: APC (Y2H) [PMID 20936779]; NFKBIE (Y2H) [PMID 14743216, 17145710]